# Dantron (INN)
KEGG drug D07107
Also called: Danthron; Pilules Vinchy N.F. (TN)

## Properties
* Formula: C14H8O4
* Exact mass: 240.0423
* Mol weight: 240.21

## Efficacy
* Laxative (cathartic)

## Interactions
* Drug interaction

## Class
* Gastrointestinal agent
* DG01770  Laxative

## Classification
* Anatomical Therapeutic Chemical (ATC) classification > A ALIMENTARY TRACT AND METABOLISM > A06 DRUGS FOR CONSTIPATION > A06A DRUGS FOR CONSTIPATION > A06AB Contact laxatives > A06AB03 Dantron
* Drug groups > Gastrointestinal agent > DG01770  Laxative

## Comment
* Same as: C10312
* ATC code: A06AB03

## Cross-references
* CAS: 117-10-2
* PubChem: 51091447
* ChEBI: 3682
* PDB-CCD: CHZ[PDBj]
* LigandBox: D07107
* J-GLOBAL: J2.905J
